Ligand: NOTCH4
Organism: Homo sapiens
Protein name: Neurogenic locus notch homolog protein 4

Receptors in cell-cell communication lists:
DLL4 (Delta-like protein 4): listed by Baccin 2019 (via LIANA), HPMR (via LIANA), OmniPath ligrecextra; most lists have ligand and receptor the other way round; PMID 12814948, 16219802
JAG1 (Protein jagged-1): listed by Baccin 2019 (via LIANA), Kirouac 2010 (via LIANA), OmniPath ligrecextra; most lists have ligand and receptor the other way round
UNC5B (Netrin receptor UNC5B): listed by Cellinker (via LIANA)